A KEGG ortholog group

Reactions catalysed
- 5-Formiminotetrahydrofolate + L-Glutamate <=> Tetrahydrofolate + N-Formimino-L-glutamate (R02287)
- 5-Formiminotetrahydrofolate + H+ <=> 5,10-Methenyltetrahydrofolate + Ammonia (R02302)
- Folinic acid + L-Glutamate <=> Tetrahydrofolate + N-Formyl-L-glutamate (R03189)

Pathways
- Histidine metabolism (map00340)
- One carbon pool by folate (map00670)
- Metabolic pathways (map01100)

Modules
- Histidine degradation, histidine => N-formiminoglutamate => glutamate (M00045)

Diseases
- Formiminotransferase deficiency (H01262)

Functional classification
- KEGG Orthology (KO) > Brite Hierarchies > Protein families: genetic information processing > Chromosome and associated proteins
- KEGG Orthology (KO) > Brite Hierarchies > Protein families: signaling and cellular processes > Exosome
- Enzymes > 2. Transferases > 2.1  Transferring one-carbon groups > 2.1.2  Hydroxymethyl-, formyl- and related transferases > 2.1.2.5  glutamate formimidoyltransferase
- Enzymes > 4. Lyases > 4.3  Carbon-nitrogen lyases > 4.3.1  Ammonia-lyases > 4.3.1.4  formimidoyltetrahydrofolate cyclodeaminase
- Chromosome and associated proteins > Eukaryotic type > Centrosome formation proteins > Centriole proteins
- Exosome > Exosomal proteins > Exosomal proteins of other body fluids (saliva and urine)

The ortholog described above: glutamate formiminotransferase / formiminotetrahydrofolate cyclodeaminase
KEGG ortholog K13990
Symbol: FTCD
EC: 2.1.2.5, 4.3.1.4

Genes in model organisms
- Homo sapiens (human): FTCD
- Mus musculus (house mouse): Ftcd
- Rattus norvegicus (rat): Ftcd
- Danio rerio (zebrafish): ftcd

Cross-references
- GO: 0030409 0030412

References
- Hagiwara H et al. Localization of Golgi 58K protein (formiminotransferase cyclodeaminase) to the centrosome. Histochem Cell Biol 126:251-9 (2006) doi:10.1007/s00418-006-0166-5
- Gao YS et al. A novel type of regulation of the vimentin intermediate filament cytoskeleton by a Golgi protein. Eur J Cell Biol 81:391-401 (2002) doi:10.1078/0171-9335-00260
